Pathway: coenzyme A biosynthesis
Organism: Protochlamydia amoebophila (strain UWE25)

Class: Cofactor biosynthesis

Sub-pathway: CoA from (R)-pantothenate
Step 5 of 5: Dephospho-CoA kinase, gene coaE (pc0222), UniProt Q6MEQ3, EC 2.7.1.24
  3'-dephospho-CoA + ATP = ADP + CoA + H(+) [RHEA:18245]
  Location: Cytoplasm
  Evidence for the pathway: by sequence model
